Pathway: (R,R)-butane-2,3-diol biosynthesis
Organism: Vibrio cholerae serotype O1 (strain ATCC 39315 / El Tor Inaba N16961)

Class: Polyol metabolism

Sub-pathway: (R,R)-butane-2,3-diol from pyruvate
Step 2 of 3: Alpha-acetolactate decarboxylase, gene VC_1589, UniProt Q9KRP7, EC 4.1.1.5
  (2S)-2-acetolactate + H(+) = (R)-acetoin + CO2 [RHEA:21580]
  Function: Converts acetolactate into acetoin.
